RHEA:75115: all-trans-13,14-dihydroretinol + NAD(+) = all-trans-13,14-dihydroretinal + NADH + H(+)

Participants:
- all-trans-13,14-dihydroretinol: CHEBI:52075; formula C20H32O, charge 0; SMILES CC1=C(/C=C/C(C)=C/C=C/C(C)CCO)C(C)(C)CCC1
- NAD(+) [NAD(1−)]: CHEBI:57540; formula C21H26N7O14P2, charge -1; SMILES NC(=O)c1ccc[n+]([C@@H]2O[C@H](COP(=O)([O-])OP(=O)([O-])OC[C@H]3O[C@@H](n4cnc5c(N)ncnc54)[C@H](O)[C@@H]3O)[C@@H](O)[C@H]2O)c1
- all-trans-13,14-dihydroretinal: CHEBI:194182; formula C20H30O, charge 0; SMILES CC1=C(/C=C/C(C)=C/C=C/C(C)CC=O)C(C)(C)CCC1
- NADH [NADH(2−)]: CHEBI:57945; formula C21H27N7O14P2, charge -2; SMILES NC(=O)C1=CN([C@@H]2O[C@H](COP(=O)([O-])OP(=O)([O-])OC[C@H]3O[C@@H](n4cnc5c(N)ncnc54)[C@H](O)[C@@H]3O)[C@@H](O)[C@H]2O)C=CC1
- H(+) [hydron]: CHEBI:15378; formula H, charge 1; SMILES [H+]
Reaction SMILES (left to right): CC1=C(/C=C/C(C)=C/C=C/C(C)CCO)C(C)(C)CCC1.NC(=O)C1=CC=C[N+]([C@@H]2O[C@H](COP(=O)([O-])OP(=O)([O-])OC[C@H]3O[C@@H](N4C=NC5=C4N=CN=C5N)[C@H](O)[C@@H]3O)[C@@H](O)[C@H]2O)=C1>>CC1=C(/C=C/C(C)=C/C=C/C(C)CC=O)C(C)(C)CCC1.NC(=O)C1=CN([C@@H]2O[C@H](COP(=O)([O-])OP(=O)([O-])OC[C@H]3O[C@@H](N4C=NC5=C4N=CN=C5N)[C@H](O)[C@@H]3O)[C@@H](O)[C@H]2O)C=CC1.[H+]
Status: approved, chemically balanced.
Gene Ontology function: GO:0004022 alcohol dehydrogenase (NAD+) activity
Specific form of: a primary alcohol + NAD(+) = an aldehyde + NADH + H(+) (RHEA:10736)

Literature: PMID:15911617
